superpathway of C1 compounds oxidation to CO2

Organisms with evidence: Methylococcus capsulatus str. Bath, Methylosinus trichosporium OB3b, Methylorubrum extorquens AM1, Methylobacterium organophilum, Paracoccus denitrificans, Paracoccus versutus, Methylophilus methylotrophus W3A1, Homo sapiens, Saccharomyces cerevisiae, Escherichia coli str. K-12 substr. MG1655, Cereibacter sphaeroides, Methanothermobacter thermautotrophicus, Corynebacterium glutamicum ATCC 13032, Pseudomonas putida, Moraxella sp., [Candida] boidinii, Methanococcus maripaludis, Arabidopsis thaliana
Source: MetaCyc
The source copy stores no step order; order and directions below are inferred from shared metabolites.

Identifier: PWY-1882
Pathway class: C1 Compound Utilization and Assimilation
Sub-pathways: formaldehyde oxidation VI (H4MPT pathway); formaldehyde oxidation II (glutathione-dependent)
Expected taxonomic range: Bacteria
Key reactions: S-hydroxymethyl-glutathione dehydrogenase

Reactions in order:
1. methane + NAD(P)H + oxygen + H+ => methanol + NAD(P)+ + H2O (EC 1.14.13.25; METHANE-MONOOXYGENASE-RXN)
   enzyme: methane monooxygenase [Methylococcus capsulatus], encoded by orfY (MCA1199) + mmoB (MCA1196) + mmoC (MCA1200) + mmoX (MCA1194) + mmoY (MCA1195) + mmoZ (MCA1198); cofactors: binuclear non-heme iron cluster
   enzyme: methane monooxygenase [Methylosinus trichosporium], encoded by mmoY (P27354) + mmoZ (P27355) + mmoC (Q53563) + mmoB (P27356) + orfY (Q53562); cofactors: binuclear non-heme iron cluster
   enzyme: methane monooxygenase [Methylosinus trichosporium], encoded by mmoX
2. methanol + 2 oxidized cytochrome cL => formaldehyde + 2 reduced cytochrome cL + 2 H+ (EC 1.1.2.7, 1.1.2.e; RXN-2861)
   enzyme: methanol dehydrogenase [Methylobacterium extorquens], encoded by mxaF (MexAM1_META1p4538) + mxaI (MexAM1_META1p4535); cofactors: Ca2+, pyrroloquinoline quinone; located in periplasm (sensu Gram-negative Bacteria)
   enzyme: methanol dehydrogenase [Methylobacterium organophilum], encoded by mxaF (P15279); cofactors: Ca2+, pyrroloquinoline quinone
   enzyme: methanol dehydrogenase [Paracoccus denitrificans], encoded by mxaF (P12293) + moxI (P29898); cofactors: pyrroloquinoline quinone; activated by Ca2+ (allosteric)
   enzyme: methanol dehydrogenase [Methylobacterium organophilum], encoded by mxaI
3. methylamine + H2O + 2 oxidized amicyanin => formaldehyde + ammonium + 2 reduced amicyanin + 2 H+ (EC 1.4.9.1; RXN-2841)
   enzyme: methylamine dehydrogenase [Paracoccus versutus], encoded by madA (P23006) + madB (P22641); cofactors: tryptophan tryptophylquinone; inhibited by semicarbazide; located in periplasm (sensu Gram-negative Bacteria)
   enzyme: methylamine dehydrogenase [Methylophilus methylotrophus], encoded by mauB (Q59542) + mauA (Q59543); cofactors: tryptophan tryptophylquinone; inhibited by hydroxylamine, hydrazine, semicarbazide
   enzyme: methylamine dehydrogenase, gene not recorded (protein methylamine dehydrogenase large subunit + methylamine dehydrogenase small subunit); cofactors: tryptophan tryptophylquinone; inhibited by cuprizone, semicarbazide, isoniazid, Hg2+
   enzyme: methylamine dehydrogenase [Methylobacterium extorquens], encoded by mauB (MexAM1_META1p2770) + mauA (MexAM1_META1p2773); cofactors: tryptophan tryptophylquinone
   enzyme: methylamine dehydrogenase [Paracoccus denitrificans], encoded by mauB (P29894) + mauA (P22619); cofactors: tryptophan tryptophylquinone; inhibited by cuprizone, isoniazid, semicarbazide, Hg2+; located in periplasm (sensu Gram-negative Bacteria)
4. formaldehyde + glutathione => S-(hydroxymethyl)glutathione (EC 4.4.1.22; RXN-2961; spontaneous)
   enzyme: S-(hydroxymethyl)glutathione synthase, gene not recorded (protein Gfa)
   enzyme: S-(hydroxymethyl)glutathione synthase [Paracoccus denitrificans], encoded by gfa
   follows step 2, 6
5. S-(hydroxymethyl)glutathione + NAD(P)+ => S-formylglutathione + NAD(P)H + H+ (EC 1.1.1.284; RXN-2962)
   enzyme: hydroxymethylglutathione dehydrogenase [Homo sapiens], encoded by ADH5 (P11766)
   enzyme: S-hydroxymethyl-glutathione dehydrogenase [Saccharomyces cerevisiae], encoded by SFA1 (YDL168W); cofactors: Zn2+
   enzyme: NAD- and glutathione-dependent formaldehyde dehydrogenase, gene not recorded (protein AdhI)
   enzyme: S-(hydroxymethyl)glutathione dehydrogenase [Escherichia coli], encoded by frmA (b0356); cofactors: Zn2+; located in cytosol
   enzyme: NAD- and glutathione-dependent formaldehyde dehydrogenase [Paracoccus denitrificans], encoded by flhA (P45382); located in cytosol
   enzyme: S-hydroxymethyl-glutathione dehydrogenase [Cereibacter sphaeroides], encoded by adhI
6. S-formylglutathione + H2O => H+ + formate + glutathione (EC 3.1.2.12; S-FORMYLGLUTATHIONE-HYDROLASE-RXN)
   enzyme: S-formylglutathione hydrolase, gene not recorded (protein S-formylglutathione hydrolase subunit); inhibited by glutathione (competitive), Ca2+, 5,5'-dithio-bis-2-nitrobenzoate, Hg2+, 2,4,6-trinitrobenzene sulfonate
   enzyme: S-formylglutathione hydrolase [Escherichia coli], encoded by frmB (b0355); inhibited by iodoacetate, N-ethylmaleimide, Zn2+, Cu2+; located in cytosol
   enzyme: S-formylglutathione hydrolase, gene not recorded (protein FghA)
   enzyme: S-formylglutathione hydrolase [Escherichia coli], encoded by yeiG (b2154); inhibited by Cu2+, iodoacetate, N-ethylmaleimide, Zn2+; located in cytosol
   enzyme: S-formylglutathione hydrolase [Paracoccus denitrificans], encoded by fghA
7. 5,10-methylene-tetrahydromethanopterin + NAD(P)+ <=> 5,10-methenyltetrahydromethanopterin + NAD(P)H (EC 1.5.1.-; RXN-2883)
   enzyme: NAD(P)-dependent methylene H4MPT dehydrogenase, gene not recorded (protein MtdB)
   enzyme: NADP-dependent methylene tetrahydromethanopterin dehydrogenase [Methylobacterium extorquens], encoded by mtdA (MexAM1_META1p1728)
   enzyme: methylene tetrahydromethanopterin dehydrogenase [Methylobacterium extorquens], encoded by mtdB (MexAM1_META1p1761)
   enzyme: methylene tetrahydromethanopterin dehydrogenase, encoded by mtdB
   follows step 10
8. 5,10-methenyltetrahydromethanopterin + H2O <=> H+ + 5-formyl-tetrahydromethanopterin (EC 3.5.4.27; 3.5.4.27-RXN)
   enzyme: methenyltetrahydropterin cyclohydrolase [Methylobacterium extorquens], encoded by mch (MexAM1_META1p1763); activated by Na+
   enzyme: methenyl-H4SPT cyclohydrolase, gene not recorded (protein Mch)
   enzyme: methenyl-H4MPT cyclohydrolase, gene not recorded (protein Mch); activated by Mg2+; inhibited by 10-formyl-tetrahydromethanopterin, Mn2+
   enzyme: methenyl-H4MPT cyclohydrolase [Methanothermobacter thermautotrophicus], encoded by mch; located in cytosol
9. 5-formyl-tetrahydromethanopterin + H2O => H+ + formate + tetrahydromethanopterin (RXN-2884)
   enzyme: formyltransferase/hydrolase complex [Methylobacterium extorquens], encoded by fhcA (Q9FA42) + fhcB (Q9FA41) + fhcC (O69449) + fhcD (MexAM1_META1p1756); activated by K+, Na+; located in cytosol
10. formaldehyde + tetrahydromethanopterin => 5,10-methylene-tetrahydromethanopterin + H2O (EC 4.2.1.147; RXN-2882)
   enzyme: 5,6,7,8-tetrahydromethanopterin hydro-lyase [Methylobacterium extorquens], encoded by fae (MexAM1_META1p1766)
   follows step 2, 3
11. formaldehyde + NAD+ + H2O => formate + NADH + 2 H+ (EC 1.2.1.46; FORMALDEHYDE-DEHYDROGENASE-RXN)
   enzyme: formaldehyde dehydrogenase [Corynebacterium glutamicum], encoded by ald (Q8NLZ0)
   enzyme: formaldehyde dehydrogenase, gene not recorded (protein formaldehyde dehydrogenase subunit); activated by Pd2+, Ni2+
   enzyme: formaldehyde dehydrogenase [Pseudomonas putida], encoded by fdhA
   follows step 2, 3
12. formate + NAD+ <=> CO2 + NADH (EC 1.17.1.9; 1.2.1.2-RXN)
   enzyme: NAD-dependent formate dehydrogenase [Moraxella sp.], encoded by fdh (O08375); inhibited by azide, hydrogen cyanide, Ag+, N-ethylmaleimide, Hg2+, 5,5'-dithio-bis-2-nitrobenzoate
   enzyme: formate dehydrogenase, gene not recorded (protein NAD-dependent formate dehydrogenase monomer); cofactors: FMN; inhibited by p-hydroxymercuribenzoate, NADH (competitive), nitrate (competitive), azide (competitive), hydrogen cyanide
   enzyme: NAD-dependent formate dehydrogenase, gene not recorded (protein NAD-dependent formate dehydrogenase subunit); cofactors: bis(guanylyl tungstenpterin) cofactor; activated by Se0; inhibited by EDTA, hydrogen cyanide, hν, oxygen
   enzyme: NAD-dependent formate dehydrogenase [Methylobacterium extorquens], encoded by fdh1A (Q8KTI7) + fdh1B (Q8KTI8); cofactors: bis(guanylyl tungstenpterin) cofactor, an iron-sulfur cluster, FMN; inhibited by azide
   enzyme: formate dehydrogenase [Candida boidinii], encoded by FDH1 (O13437)
   enzyme: NAD-dependent formate dehydrogenase, gene not recorded (protein NAD-dependent formate dehydrogenase α subunit + NAD-dependent formate dehydrogenase β subunit); cofactors: FMN, an iron-sulfur cluster
   enzyme: NAD+-dependent formate dehydrogenase [Methanococcus maripaludis], encoded by fdhB1 (MMP1297) + fdhA1 (MMP1298)
   enzyme: NAD-dependent formate dehydrogenase, gene not recorded (protein NAD-linked formate dehydrogenase δ subunit + NAD-linked formate dehydrogenase γ subunit + NAD-linked formate dehydrogenase β subunit + NAD-linked formate dehydrogenase α subunit); cofactors: bis(guanylyl molybdopterin) cofactor, a flavin, an iron-sulfur cluster; inhibited by chloride, nitrite, NADP+, azide, cyanate
   enzyme: formate dehydrogenase [Arabidopsis thaliana], encoded by FDH1 (At5g14780)

Genes (38): orfY, mmoB, mmoC, mmoX, mmoY, mmoZ, mxaF, mxaI, moxI, madA, madB, mauB, mauA, gfa, ADH5, SFA1, frmA, flhA, adhI, frmB, yeiG, fghA, mtdA, mtdB, mch, fhcA, fhcB, fhcC, fhcD, fae, ald, fdhA, fdh, fdh1A, fdh1B, FDH1, fdhB1, fdhA1
